Causal activity model. Organism: Danio rerio.

1. activity of acta2 [PMID 42510848]
   is causally upstream of or within aorta development [PMID 42510848]

Gene products: acta2

Model: Aorta development enabled by acta2 Drer